MNXR197165: reaction in the MetaNetX namespace

Reaction: Cinchonidine (MNXM1371770) + Cinchonine (MNXM1371772) + 2 NADP(+) (MNXM5) = 3 H(+) (MNXM1) + 2 Cinchoninone (MNXM2991) + 2 NADPH (MNXM738702)
Mass and charge balanced.
Compounds:
- Cinchonidine (MNXM1371770; keggC:C11379), C19H22N2O, charge 0, SMILES C=C[C@H]1CN2CCC1C[C@H]2[C@H](O)C1=CC=NC2=CC=CC=C21
- Cinchonine (MNXM1371772; seedM:cpd03938), C19H23N2O, charge 1, SMILES C=C[C@@H]1C[NH+]2CC[C@@H]1C[C@H]2[C@@H](O)C1=CC=NC2=CC=CC=C21
- NADP(+) (MNXM5; chebi:58349), C21H25N7O17P3, charge -3, SMILES NC(=O)C1=CC=C[N+]([C@@H]2O[C@H](COP(=O)([O-])OP(=O)([O-])OC[C@H]3O[C@@H](N4C=NC5=C4N=CN=C5N)[C@H](OP(=O)([O-])[O-])[C@@H]3O)[C@@H](O)[C@H]2O)=C1
- H(+) (MNXM1; mnx:PROTON), H, charge 1, SMILES [H+]
- Cinchoninone (MNXM2991; chebi:80686), C19H20N2O, charge 0, SMILES C=C[C@@H]1CN2CCC1C[C@@H]2C(=O)C1=CC=NC2=CC=CC=C21
- NADPH (MNXM738702; chebi:57783), C21H26N7O17P3, charge -4, SMILES NC(=O)C1=CN([C@@H]2O[C@H](COP(=O)([O-])OP(=O)([O-])OC[C@H]3O[C@@H](N4C=NC5=C4N=CN=C5N)[C@H](OP(=O)([O-])[O-])[C@@H]3O)[C@@H](O)[C@H]2O)C=CC1

The same reaction in each source database:
- ModelSEED rxn45504: 2 NADP + Cinchonine + Cinchonidine = 2 NADPH + 2 H+ + 2 Cinchoninone
